Deep sequencing and in silico analyses identify MYB-regulated gene networks and signaling pathways in pancreatic cancer
Deep sequencing and in silico analyses identify MYB-regulated gene networks and signaling pathways in pancreatic cancer. Shafquat Azim, et al. Sci Rep. 2016;6:28446. PMC4926062, F4

MYB silencing in pancreatic cancer cells led to downregulation of pancreatic adenocarcinoma pathway in our IPA analysis (Z score = −0.333). The schematic depicts different signaling components of this pathway and highlights the down-regulated genes and associated signaling complexes in ‘green’, while the solitary up-regulated gene, PLD, is presented in ‘red’.

Possible Homo sapiens genes, matched automatically to the figure's text: HBEGF, EGF, TGFA, GRB2, CYP2E1, RALBP1, BAD, MT-CO2, MMP9, CCND1, BCL2
Possible Mus musculus genes, matched automatically to the figure's text: Hbegf, Egf, Tgfa, Grb2, Smad4, Cyp2e1, Ralbp1, Bad, Stat3, mt-Co2, Mmp9, Ccnd1, Bcl2, rh
